Pink1 (MGI:MGI:1916193)
GO-CAM causal activity model. Organism: Mus musculus.

Annotated activities:
- Pink1 has kinase activity [direct assay: PMID 14607334]
- Pink1 acts causally upstream of or within positive regulation of catecholamine secretion [mutant phenotype: PMID 17563363]
- Pink1 acts causally upstream of or within positive regulation of mitochondrial electron transport, NADH to ubiquinone [mutant phenotype: PMID 24652937]
- Pink1 acts causally upstream of or within positive regulation of dopamine secretion [mutant phenotype: PMID 17563363]
- Pink1 acts causally upstream of or within positive regulation of synaptic transmission, dopaminergic [mutant phenotype: PMID 17563363]
- Pink1 has protein serine/threonine kinase activity; input Ndufa10 [direct assay: PMID 24652937]
- Pink1 has protein serine/threonine kinase activity; input Hdac3 [mutant phenotype: PMID 25305081]
Other statements:
- Pink1 (located in mitochondrial inner membrane) [direct assay: PMID 24652937]
- Pink1 (located in mitochondrion) [high throughput direct assay: PMID 18614015]